KIF3B: innate immunity interactions
Curated in InnateDB. Organism: Homo sapiens.

- APP interacts with KIF3B (physical association). protein array, PMID 21832049